Organism: Homo sapiens
Type: enzyme
EC: 2.4.1.17
Location: Endoplasmic reticulum membrane; Microsome; Single-pass membrane protein (Potential)
General function: Involved in transferase activity, transferring hexosyl groups
Specific function: UDPGT is of major importance in the conjugation and subsequent elimination of potentially toxic xenobiotics and endogenous compounds.
Domains: UDPGT (PF00201)

Reactions
Uridine diphosphate glucuronic acid + acceptor = Uridine 5'-diphosphate + acceptor beta-D-glucuronoside (experimental data)
reaction R01383 (experimental data)
reaction R02358 (experimental data)
reaction R02389 (experimental data)
reaction R02478 (experimental data)
reaction R02502 (experimental data)
all-trans-Retinoic acid + Uridine diphosphate glucuronic acid = Retinoyl b-glucuronide + Uridine 5'-diphosphate (experimental data; R02902)
reaction R03091 (experimental data)
Etiocholanolone + Uridine diphosphate glucuronic acid = Etiocholanolone glucuronide + Uridine 5'-diphosphate (experimental data; R04352)
2-Methoxyestrone + Uridine diphosphate glucuronic acid = 2-Methoxyestrone 3-glucuronide + Uridine 5'-diphosphate (experimental data; R04353)
2-Methoxyestradiol + Uridine diphosphate glucuronic acid = 2-Methoxy-estradiol-17b 3-glucuronide + Uridine 5'-diphosphate (experimental data; R04354)
reaction R04683 (experimental data)
2,2,2-Trichloroethanol + Uridine diphosphate glucuronic acid = Trichloroethanol glucuronide + Uridine 5'-diphosphate (experimental data; R07106)
reaction R08259 (experimental data)
reaction R08261 (experimental data)
reaction R08262 (experimental data)
reaction R08263 (experimental data)
reaction R08615 (experimental data)
4-(Methylnitrosamino)-1-(3-pyridyl)-1-butanol + Uridine diphosphate glucuronic acid = 4-(Methylnitrosamino)-1-(3-pyridyl)-1-butanol glucuronide + Uridine 5'-diphosphate (experimental data; R09426)
4-(Methylnitrosamino)-1-(3-pyridyl)-1-butanol + Uridine diphosphate glucuronic acid = NNAL-N-glucuronide + Uridine 5'-diphosphate (experimental data; R09427)
Uridine diphosphate glucuronic acid + Acceptor = Uridine 5'-diphosphate + Acceptor beta-D-glucuronoside (experimental data; R09428)

Pathways
Ascorbate and aldarate metabolism (map00053); Chemical carcinogenesis - DNA adducts (map05204); Drug metabolism - cytochrome P450 (map00982); Drug metabolism - other enzymes (map00983); Metabolism of xenobiotics by cytochrome P450 (map00980); Mycophenolic Acid Metabolism Pathway (SMP00652); Pentose and glucuronate interconversions (map00040); Porphyrin and chlorophyll metabolism (map00860); Retinol metabolism (map00830); Starch and sucrose metabolism (map00500); Steroid hormone biosynthesis (map00140)

Associated metabolites
2-Methoxyestrone 3-glucuronide; Estrone glucuronide; 17-beta-Estradiol-3-glucuronide; 17-beta-Estradiol glucuronide; Pregnanediol 3-O-glucuronide; 17-alpha-Estradiol-3-glucuronide; Ethyl glucuronide (PMID 16139098); Estriol-3-glucuronide; Retinyl beta-glucuronide (PMID 8600986); 3-alpha,20-alpha-Dihydroxy-5-beta-pregnane 3-glucuronide; Estriol-17-glucuronide; Estriol 3-sulfate 16-glucuronide; 11-Hydroxyprogesterone 11-glucuronide; Mycophenolate mofetil (PMID 16790558); Mycophenolic acid (PMID 16790558); Uridine diphosphate glucuronic acid; Uridine 5'-diphosphate; Estrone; Bilirubin; Bilirubin diglucuronide; Androsterone; Androsterone glucuronide; Testosterone; Testosterone glucuronide; all-trans-Retinoic acid; Retinoyl b-glucuronide; Estradiol; Etiocholanolone; Etiocholanolone glucuronide; 2-Methoxyestrone; 2-Methoxyestradiol; 2-Methoxy-estradiol-17b 3-glucuronide; Estriol; Estriol-16-Glucuronide; 2,2,2-Trichloroethanol; Trichloroethanol glucuronide; SN-38; SN38 glucuronide; Codeine; Codeine-6-glucuronide; Morphine; Morphine-3-glucuronide; Morphine-6-glucuronide; Water; D-Glucuronic acid; 4-(Methylnitrosamino)-1-(3-pyridyl)-1-butanol; 4-(Methylnitrosamino)-1-(3-pyridyl)-1-butanol glucuronide; NNAL-N-glucuronide

Gene Ontology
Biological process: negative regulation of fatty acid metabolic process; drug metabolic process; retinoic acid metabolic process; excretion; coumarin metabolic process; flavone metabolic process; flavonoid glucuronidation; xenobiotic glucuronidation
Cellular component: endoplasmic reticulum membrane; integral to membrane
Function: catalytic activity; transferase activity; transferase activity, transferring hexosyl groups; transferase activity, transferring glycosyl groups
Molecular function: retinoic acid binding; enzyme inhibitor activity; enzyme binding; glucuronosyltransferase activity; drug binding
Process: metabolic process

References
PMID 11434514, PMID 19204906, PMID 9271343, PMID 11037804

Protein: UDP-glucuronosyltransferase 1-7 (gene UGT1A7, UniProt Q9HAW7, HMDBP00494, locus 2q37); also called UDP-glucuronosyltransferase 1-G, UDP-glucuronosyltransferase 1A7, UDPGT 1-7, UGT-1G, UGT1*7, UGT1-07, UGT1.7, UGT1G